Pathway figure: Possible mechanisms involved in the autocrine–paracrine–intracrine regulation of cyclooxygenase (COX) enzyme expression in epithelial and endothelial cells
Paper: Cyclooxygenase enzymes and prostaglandins in pathology of the endometrium. Kurt J. Sales, et al. Reproduction. 2003 Nov;126(5):559-567. PMC2695735, F2
Possible Homo sapiens genes, matched automatically to the figure's text: MAPK13, AKT3, COX17, PIK3CG, MAPK10, COX6A1, AKT2, COX4I2, COX7A1, COX7B2, MAPK8, AKT1, MAPK9, PIK3CA, COX4I1, PIK3R3, MAPK11, MAPK14, COX7A2, COX6B2, PIK3R6, PIK3R5, COX15, PIK3CB, PIK3CD, MAPK3, PIK3R4, COX6B1, COX10, COX5B, MAPK1, COX11, COX8C, COX5A, MAPK12, COX6A2, COX7B, COX8A

Caption: Possible mechanisms involved in the autocrine–paracrine–intracrine regulation of cyclooxygenase (COX) enzyme expression in epithelial and endothelial cells. A positive feedback loop is formed by prostaglandins (PG) to promote intracellular signalling via the cAMP, inositol trisphosphate (IP3), mitogen-associated protein kinase (MAPK) and phosphatidyl inositol 3 kinase–protein kinase B (PI3K/Akt) pathways, and induction of COX enzyme expression. This positive feedback loop, in turn, results in activation of transcription of target genes involved in angiogenesis, inhibition of apoptosis, proliferation and tissue invasion and metastasis. In addition, the COX–prostanoid biosynthetic and signalling pathway, especially in neoplastically transformed endocervical cells, may also be regulated by immune function, cytokines, chemokines and seminal plasma prostanoids.
